ethidium (cpd26352) in ModelSEED biochemistry

formula C21H20N3, charge 1, mass 313.0; SMILES CCn1c2cc(=[NH2+])ccc-2c2ccc(N)cc2c1-c1ccccc1; InChIKey QTANTQQOYSUMLC-UHFFFAOYSA-O

Synonyms: ethidium cation; homidium

MetaCyc CPD0-1938

Formed in:
- H+ [outside] + ethidium [inside] <=> H+ [inside] + ethidium [outside] (rxn44759)
- ethidium [inside] <=> ethidium [outside] (rxn46035)
- 2 H+ [outside] + ethidium [inside] <=> 2 H+ [inside] + ethidium [outside] (rxn46903)
- H+ [outside] + ethidium [outside] <=> H+ [inside] + ethidium [outside] (rxn60768)
Consumed in:
- ethidium + EG12116-MONOMER <=> CPLX0-8055 (rxn28750)